# UBTF (upstream binding transcription factor)

Organism: Homo sapiens
Source: CollecTRI2
Regulator class: DNA-binding transcription factor
Content: signed links from curated resources and from text mining of abstracts (ExTRI2); counts in brackets are statements of an increase or a decrease

Activated targets (9):
- GIT1 (GIT ArfGAP 1): ExTRI2 (4 up, 0 down); PMID 34663332
- CDK4 (cyclin dependent kinase 4): ExTRI2; PMID 19223538
- CCND1 (cyclin D1): ExTRI2, NTNU Curated (3 up, 0 down); PMID 12748295, 19223538
- MMP3 (matrix metallopeptidase 3): ExTRI2; PMID 8552083, 35139074
- TAF1A (TATA-box binding protein associated factor, RNA polymerase I subunit A): ExTRI2; PMID 7491500
- LAMC1 (laminin subunit gamma 1): ExTRI2; PMID 20943765
- RPIA (ribose 5-phosphate isomerase A): ExTRI2; PMID 25121932
- POLI (DNA polymerase iota): ExTRI2 (11 up, 2 down); PMID 1502143, 12498690, 11106745, 21151873, 16858408, 16971462, 16033979, 10339547 and 5 more
- FBL (fibrillarin rRNA 2'-O-methyltransferase): ExTRI2; PMID 28994181

Repressed targets (1):
- TP53BP1 (tumor protein p53 binding protein 1): ExTRI2; PMID 35973608

Targets with no sign in the literature, given a positive sign by the database's default rules (3):
- ARHGAP24 (Rho GTPase activating protein 24): ExTRI2; PMID 35835980
- MPZL1 (myelin protein zero like 1): ExTRI2; PMID 35835980
- TAF1B (TATA-box binding protein associated factor, RNA polymerase I subunit B): TRRUST; PMID 10082553
